Reaction: Aryl dialkyl phosphate + H2O <=> Dialkyl phosphate + Phenol
KEGG reaction R03979

## Equation
Aryl dialkyl phosphate + H2O <=> Dialkyl phosphate + Phenol

## Compounds
- H2O (C00001, H2O)
- Dialkyl phosphate (C02534, HPO4R2)
- Aryl dialkyl phosphate (C03254, C6H5O4PR2)
- Phenol (C15584, C6H6O)

## Substrate-product pairs
- Aryl dialkyl phosphate / Phenol (RC00151)
- Dialkyl phosphate / Aryl dialkyl phosphate (RC01282)

## Enzymes
- aryldialkylphosphatase (EC 3.1.8.1)

## Comment
- general reaction (see R05548)
